Complex: p33ING1b-HDAC1 complex
Species: Homo sapiens
Database: CORUM
Description: HDAC1 interacts as well with p33ING1b as with p47ING1a.
Functions: mitotic cell cycle; chromosome; DNA topological change; protein deacetylation; chromosome organization; regulation of cell cycle
Purification: anti bait coimmunoprecipitation
Reference: PMID 12015309

Subunits (2):
- HDAC1 (histone deacetylase 1): Histone deacetylase 1
- ING1 (inhibitor of growth family member 1): Inhibitor of growth protein 1
